Cdk/Crk inhibitor
Type: synthetic organic

Targets:
- cyclin dependent kinase 6 [CDK6] (inhibitor, inhibition; pIC50 6.6; human; PMID 18077363)
- cyclin dependent kinase 7 [CDK7] (inhibitor, inhibition; pIC50 7.2; human; PMID 18077363)
- glycogen synthase kinase 3 beta [GSK3B] (inhibitor, inhibition; pIC50 6.1; human; PMID 18077363)